MNXR162331: Transport of ProAsnCys, Extracellular

Reaction: PMF (MNXM01) [side 1] + Prolyl-Asparaginyl-Cysteine (MNXM744850) [side 1] = PMF (MNXM01) [side 2] + Prolyl-Asparaginyl-Cysteine (MNXM744850) [side 2]
Mass and charge balanced. Transport between compartments.
Compounds:
- PMF (MNXM01; mnx:PMF), H, charge 1, SMILES [H+]
- Prolyl-Asparaginyl-Cysteine (MNXM744850; biggM:proasncys), C12H20N4O5S, charge 0, SMILES NC(=O)C[C@H](NC(=O)C1CCCN1)C(=O)N[C@H](CS)C(=O)O

The same reaction in each source database:
- BiGG PROASNCYSt (Transport of ProAsnCys, Extracellular): H+ [cytosol] + Prolyl-Asparaginyl-Cysteine [cytosol] = H+ [extracellular] + Prolyl-Asparaginyl-Cysteine [extracellular]
- VMH PROASNCYSt: h [extracellular] + Prolyl-Asparaginyl-Cysteine [extracellular] => h [cytosol] + Prolyl-Asparaginyl-Cysteine [cytosol]
